phenol degradation I (aerobic)

Source: MetaCyc pathway diagram

Processes:
1. phenol + H+ + NADPH + O2 => catechol + H2O + NADP+
   catalysed by: phenol 2-monooxygenase

Identifier: PWY-5418
